lycat, lysocardiolipin acyltransferase (Danio rerio)
====================================================

Lipid-related gene in the LIPID MAPS Proteome Database (LMP011764). Gene ID 406554. UniProt Q6NYV8.

Synonyms: lclat1; zgc:77380; wu:fj17g04
Alternate names: lysocardiolipin acyltransferase 1
EC Number: 2.3.1.-
Catalytic Activity: Acyl-CoA + 1-acyl-sn-glycerol 3-phosphate = CoA + 1,2-diacyl-sn-glycerol 3-phosphate.
Function: Acyl-CoA:lysocardiolipin acyltransferase. Possesses both lysophosphatidylinositol acyltransferase (LPIAT) and lysophosphatidylglycerol acyltransferase (LPGAT) activities. Recognizes both monolysocardiolipin and dilysocardiolipin as substrates with a preference for linoleoyl-CoA and oleoyl-CoA as acyl donors (By similarity). Required for establishment of the hematopoietic and endothelial lineages. {ECO:0000250, ECO:0000269 PubMed:18388326}.
Pathway: Phospholipid metabolism; CDP-diacylglycerol biosynthesis; CDP-diacylglycerol from sn-glycerol 3-phosphate: step 2/3.
Similarity: Belongs to the 1-acyl-sn-glycerol-3-phosphate acyltransferase family. {ECO:0000305}.
Subcellular Location: Endoplasmic reticulum membrane {ECO:0000250}; Multi-pass membrane protein {ECO:0000250}.
KEGG pathways: Glycerolipid metabolism; Glycerophospholipid metabolism; Metabolic pathways
GO function: 1-acylglycerol-3-phosphate O-acyltransferase activity (IEA)
GO process: CDP-diacylglycerol biosynthetic process (IEA); embryonic hemopoiesis (IDA); endothelial cell development (IMP); hemangioblast cell differentiation (IMP)
GO component: endoplasmic reticulum (IEA); integral component of membrane (IEA)
Domains: Phospholipid/glycerol acyltransferase